Regulator: Apoptosome
Type: complex
Organism: Homo sapiens
Identifier: SIGNOR-C230
Members: APAF1, CASP9, CYCS

Targets:
- Apoptosome (complex) up-regulates the activity of CASP3 by cleavage. PMID 15657060, PMID 9390557